Mitosis

Organism: Oryza sativa
Source: Plant Reactome R-OSA-9640713; GO: mitotic cell cycle (GO:0000278)

Part of: Cell cycle
Sub-pathways:
- G1 phase (followed by: G1/S transition)
- G1/S transition (followed by: S phase)
- S phase

Participating genes (sub-pathways included) (124): CDC6, CDKA-1, CDKA-2, CDKD-1, CYCD2-1, CYCD3-2, CYCD4-1, CYCD4-2, CYCH1-1, E2Fe, FEN1A, Helicase, KRP1, KRP2, KRP3, KRP4, KRP5, KRP6, LOC4325052, LOC4330068, LOC4330674, LOC4331059, LOC4331062, LOC4331236, LOC4331489, LOC4331648, LOC4333679, LOC4334389, LOC4334546, LOC4335111, LOC4337776, LOC4339981, LOC4340258, LOC4340638, LOC4342990, LOC4344230, LOC4346176, LOC4347791, LOC4348723, LOC4348965, LOC4349656, LOC4349968, LOC4350648, LOC4351098, LOC4351377, LOC4351872, LOC9267485, LOC9269718, LOC9272109, LOC9272231, MCM2, MCM3, MCM4, MCM5, MCM7, ORC1, ORC2, ORC3, ORC4, ORC5, ORC6, Os01g0204000, Os01g0248600, Os01g0678700, Os01g0868300, Os02T0739700, Os02g0511900, Os02g0511901, Os02g0537500, Os02g0805200, Os03T0812000, Os03g0304400, Os04g0112200, Os04g0185100, Os04g0416100, Os04g0588200, Os05T0219800, Os05g0143400, Os05g0160800, Os05g0235800, Os05g0358200, Os05g0453900, Os07T0406800, Os07T0669000, Os07g0406800, Os08g0274700, Os08g0466050, Os09g0520100, Os09g0539400, Os10T0489200, Os10g0489200, Os10g0489900, Os11T0180600, Os11T0672700, Os11g0128400, Os11g0191300, Os12g0124700, Os12g0158800, Os12g0242900, PCNA, POLA1, POLA2, POLA4, POLD1, POLD2, RBR1, RBR2, RFC1, RFC2, RFC3, RFC4, RFC5, RNR, RNRL2, RNRS2, RPA1B, RPA1C, RPA2, RPA2A, RPA2C, RPA3, SLD5, TOP3A, dUTPase